Pathway: L-leucine degradation
Organism: Solanum tuberosum (Potato)

Class: Amino-acid degradation

Sub-pathway: (S)-3-hydroxy-3-methylglutaryl-CoA from 3-isovaleryl-CoA
Step 1 of 3: Isovaleryl-CoA dehydrogenase, mitochondrial, gene IVD, UniProt Q9FS87, EC 1.3.8.4
  3-methylbutanoyl-CoA + oxidized [electron-transfer flavoprotein] + H(+) = 3-methylbut-2-enoyl-CoA + reduced [electron-transfer flavoprotein] [RHEA:12276] PMID:11231285, PMID:15574432
  Cofactors: FAD
  Location: Mitochondrion
